Complex: Tmie-Pcdh15(CD1-2)-Lhfpl5 complex
Organism: Mus musculus
Source: CORUM 5.0

Subunits:
1. Lhfpl5
2. Pcdh15
3. Tmie